# Folic acid
Organism: Homo sapiens

Receptors in cell-cell communication lists:
- FOLR1 (Folate receptor alpha): listed by MEBOCOST; metabolite transporter; PMID 32581311
- FOLR2 (Folate receptor beta): listed by MEBOCOST; metabolite transporter; PMID 32581311
- SLC19A1 (Reduced folate transporter): listed by MEBOCOST; metabolite transporter; PMID 28284395